Curated chemical-gene interactions, Comparative Toxicogenomics Database
Organism: Drosophila melanogaster

The compound results in increased expression of mRNA:
- ERR (PMID 37269611)

Effects on cell and tissue processes:
- the compound results in decreased larval development (PMID 37269611)
- the compound results in decreased locomotion involved in locomotory behavior (PMID 37269611)
- the compound affects mushroom body development (PMID 37269611)
- the compound results in decreased negative gravitaxis (PMID 37269611)
- the compound affects pupation (PMID 37269611)

Compound: bisphenol AF (MeSH C583074)
